MNXR198734: UDP-N-acetyl-alpha-D-glucosamine:trans,octacis-decaprenyl-phosphate N-acetylglucosaminephosphotransferase

Reaction: UDP-N-acetyl-alpha-D-glucosamine + Decaprenol phosphate = UMP + N-Acetyl-alpha-D-glucosaminyl-diphospho-trans,octacis-decaprenol
Mass and charge balanced.
Compounds:
- UDP-N-acetyl-alpha-D-glucosamine (MNXM1104529; chebi:57705), C17H25N3O17P2, charge -2, SMILES CC(=O)N[C@H]1[C@@H](OP(=O)([O-])OP(=O)([O-])OC[C@H]2O[C@@H](N3C=CC(=O)NC3=O)[C@H](O)[C@@H]2O)O[C@H](CO)[C@@H](O)[C@@H]1O
- Decaprenol phosphate (MNXM1371454; keggC:C02970), C50H83O4P, charge 0, SMILES CC(C)=CCC/C(C)=C/CC/C(C)=C\CC/C(C)=C\CC/C(C)=C\CC/C(C)=C\CC/C(C)=C\CC/C(C)=C\CC/C(C)=C\CC/C(C)=C\COP(=O)(O)O
- UMP (MNXM1104823; chebi:57865), C9H11N2O9P, charge -2, SMILES O=C1C=CN([C@@H]2O[C@H](COP(=O)([O-])[O-])[C@@H](O)[C@H]2O)C(=O)N1
- N-Acetyl-alpha-D-glucosaminyl-diphospho-trans,octacis-decaprenol (MNXM1364395; keggC:C20390), C58H97NO12P2, charge 0, SMILES CC(=O)N[C@H]1[C@@H](OP(=O)(O)OP(=O)(O)OC/C=C(/C)CC/C=C(/C)CC/C=C(/C)CC/C=C(/C)CC/C=C(/C)CC/C=C(/C)CC/C=C(/C)CC/C=C(/C)CC/C=C(\C)CCC=C(C)C)O[C@H](CO)[C@@H](O)[C@@H]1O
EC numbers: 2.7.8.35 (UDP-N-acetylglucosamine--decaprenyl-phosphate N-acetylglucosaminephosphotransferase)

The same reaction in each source database:
- KEGG R10137 (UDP-N-acetyl-alpha-D-glucosamine:trans,octacis-decaprenyl-phosphate N-acetylglucosaminephosphotransferase): UDP-N-acetyl-alpha-D-glucosamine + Decaprenol phosphate <=> UMP + N-Acetyl-alpha-D-glucosaminyl-diphospho-trans,octacis-decaprenol
